LTC4S: innate immunity interactions
Curated in InnateDB. Organism: Homo sapiens.

- ALOX5 physically interacts with LTC4S (physical interaction). pull down, PMID 19233132; fluorescent resonance energy transfer, PMID 19233132
- ALOX5AP physically interacts with LTC4S (physical interaction; ALOX5AP dna). pull down, PMID 19233132
- Complex of 3 interactors (physical association). x-ray crystallography, PMID 17632546
- LTC4S interacts with MGST1 (physical association). two hybrid, PMID 8954909